[DsbA protein]-disulfide (cpd42974) in ModelSEED biochemistry

Formed in:
- a_quinone + [DsbA protein]-dithiol <=> a quinol + [DsbA protein]-disulfide (rxn49378)
- [DsbA protein]-dithiol + [DsbB protein]-disulfide <=> [DsbA protein]-disulfide + [DsbB protein]-dithiol (rxn55091)
Consumed in:
- Protein dithiol + [DsbA protein]-disulfide <=> Protein disulfide + [DsbA protein]-dithiol (rxn49228)